Type: protein
Organism: Homo sapiens

Curated causal relations that act on it:
SMURF1 (E3 ubiquitin-protein ligase SMURF1) acts, with unknown effect, on [this protein] by ubiquitination.
  Evidence (PMID 20804422; in vitro): Recombinant proteins were used to profile substrate ubiquitination by the Smurf1 ubiquitin ligase on a global scale using protein microarrays. T Proteins ubiquitinated on the protein microarray were confirmed as potential substrates of the Smurf1 activity using an off chip in vitro ubiquitination assay.

Regulated entity: C9orf78
Identifier: Q9NZ63
Protein name: Splicing factor C9orf78